L-asparagine biosynthesis in Escherichia coli (strain SE11)

Class: Amino-acid biosynthesis

Sub-pathway: L-asparagine from L-aspartate (ammonia route)
Step 1 of 1: Aspartate--ammonia ligase, gene asnA (ECSE_4034), UniProt B6I3Y1, EC 6.3.1.1
  L-aspartate + NH4(+) + ATP = L-asparagine + AMP + diphosphate + H(+) [RHEA:11372]
  Location: Cytoplasm
  Evidence for the pathway: by sequence model
